beta-(isoxazolin-5-on-2-yl)-L-alanine synthase
EC 2.5.1.118
Class: Transferases > Transferring alkyl or aryl groups, other than methyl groups > Transferring alkyl or aryl groups, other than methyl groups (only sub-subclass identified to date)
Systematic name: O-acetyl-L-serine:isoxazolin-5-one 2-(2-amino-2-carboxyethyl)transferase

Reaction
  O-acetyl-L-serine + isoxazolin-5-one = 3-(5-oxoisoxazolin-2-yl)-L-alanine + acetate

Reactions in KEGG
  O-Acetyl-L-serine + Isoxazolin-5-one <=> 3-(5-Oxoisoxazolin-2-yl)-L-alanine + Acetate (R10839)

Substrates
  O-acetyl-L-serine; isoxazolin-5-one

Products
  3-(5-oxoisoxazolin-2-yl)-L-alanine; acetate

Comment
  The enzyme from the plants Lathyrus odoratus (sweet pea) and L. sativus (grass pea) also forms 3-(5-oxoisoxazolin-4-yl)-L-alanine in vitro (cf. EC 2.5.1.119). However, only 3-(5-oxoisoxazolin-2-yl)-L-alanine is formed in vivo. 3-(5-oxoisoxazolin-2-yl)-L-alanine is the biosynthetic precursor of the neurotoxin N3-oxalyl-L-2,3-diaminopropanoic acid, the cause of lathyrism. Closely related and possibly identical to EC 2.5.1.47, cysteine synthase, and EC 2.5.1.51, beta-pyrazolylalanine synthase.

History
  EC 2.5.1.118 created 2014

References
  Ikegami F et al. Enzymatic synthesis of two isoxazolylalanine isomers by cysteine synthases in Lathyrus species. Biol Pharm Bull 19:1214-5 (1996) PMID:8889043
